Equation: L-methionyl-tRNA(fMet) + (6R)-10-formyltetrahydrofolate = N-formyl-L-methionyl-tRNA(fMet) + (6S)-5,6,7,8-tetrahydrofolate + H(+)
Left side:
- L-methionyl-tRNA(fMet): GENERIC:9953; reactive part 3'-(L-methionyl)adenylyl group (CHEBI:78530)
- (6R)-10-formyltetrahydrofolate [(6R)-10-formyltetrahydrofolate(2−)]: CHEBI:195366; formula C20H21N7O7, charge -2; SMILES Nc1nc2c(c(=O)[nH]1)N[C@@H](CN(C=O)c1ccc(C(=O)N[C@@H](CCC(=O)[O-])C(=O)[O-])cc1)CN2
Right side:
- N-formyl-L-methionyl-tRNA(fMet): GENERIC:9952; reactive part O-adenylyl-(N-formyl-L-methionine) group (CHEBI:78844)
- (6S)-5,6,7,8-tetrahydrofolate [(6S)-5,6,7,8-tetrahydrofolate(2−)]: CHEBI:57453; formula C19H21N7O6, charge -2; SMILES Nc1nc2c(c(=O)[nH]1)N[C@@H](CNc1ccc(C(=O)N[C@@H](CCC(=O)[O-])C(=O)[O-])cc1)CN2
- H(+) [hydron]: CHEBI:15378; formula H, charge 1; SMILES [H+]
Reaction SMILES (left to right): *P(=O)([O-])OC[C@H]1O[C@@H](N2C=NC3=C2N=CN=C3N)[C@H](O)[C@@H]1OC(=O)[C@@H]([NH3+])CCSC.[H]C(=O)N(C[C@H]1CNC2=C(N1)C(=O)NC(N)=N2)C1=CC=C(C(=O)N[C@@H](CCC(=O)[O-])C(=O)[O-])C=C1>>*P(=O)([O-])OC[C@H]1O[C@@H](N2C=NC3=C2N=CN=C3N)[C@H](O)[C@@H]1OC(=O)[C@H](CCSC)NC([H])=O.NC1=NC2=C(N[C@@H](CNC3=CC=C(C(=O)N[C@@H](CCC(=O)[O-])C(=O)[O-])C=C3)CN2)C(=O)N1.[H+]
Status: approved, chemically balanced.

Enzymes curated in Swiss-Prot (690 proteins, 690 organisms):
- Bos taurus (Bovine): MTFMT (O77480; physiological direction left-to-right; experimental; PMID:9614118)
- Escherichia coli (strain K12): fmt (P23882; experimental; PMID:6989606, PMID:9843487)
- Homo sapiens (Human): MTFMT (Q96DP5; physiological direction left-to-right; experimental; PMID:25288793, PMID:21907147)
- Saccharomyces cerevisiae (strain ATCC 204508 / S288c) (Baker's yeast): FMT1 (P32785; experimental; PMID:12549912)
- Acetivibrio thermocellus (strain ATCC 27405 / DSM 1237 / JCM 9322 / NBRC 103400 / NCIMB 10682 / NRRL B-4536 / VPI 7372) (Clostridium thermocellum): fmt (A3DCX5; by sequence model)
- Acidiphilium cryptum (strain JF-5): fmt (A5FVK3; by sequence model)
- Acidithiobacillus ferrooxidans (strain ATCC 23270 / DSM 14882 / CIP 104768 / NCIMB 8455) (Ferrobacillus ferrooxidans (strain ATCC 23270)): fmt (B7J3C1; by sequence model)
- Acidithiobacillus ferrooxidans (strain ATCC 53993 / BNL-5-31) (Leptospirillum ferrooxidans (ATCC 53993)): fmt (B5EJ84; by sequence model)
- Acidobacterium capsulatum (strain ATCC 51196 / DSM 11244 / BCRC 80197 / JCM 7670 / NBRC 15755 / NCIMB 13165 / 161): fmt (C1F542; by sequence model)
- Acidothermus cellulolyticus (strain ATCC 43068 / DSM 8971 / 11B): fmt (A0LUE0; by sequence model)
- Acidovorax ebreus (strain TPSY) (Diaphorobacter sp. (strain TPSY)): fmt (B9MI87; by sequence model)
- Acidovorax sp. (strain JS42): fmt (A1WD32; by sequence model)
- Acinetobacter baumannii (strain AB0057): fmt (B7I2C3; by sequence model)
- Acinetobacter baumannii (strain AB307-0294): fmt (B7GUZ7; by sequence model)
- Acinetobacter baumannii (strain ACICU): fmt (B2I2H7; by sequence model)
- Acinetobacter baumannii (strain ATCC 17978 / DSM 105126 / CIP 53.77 / LMG 1025 / NCDC KC755 / 5377): fmt (A3MAA1; by sequence model)
- Acinetobacter baumannii (strain AYE): fmt (B0VAE0; by sequence model)
- Acinetobacter baumannii (strain SDF): fmt (B0VQ12; by sequence model)
- Acinetobacter baylyi (strain ATCC 33305 / BD413 / ADP1): fmt (Q6F6P9; by sequence model)
- Actinobacillus pleuropneumoniae serotype 3 (strain JL03): fmt (B0BRR3; by sequence model)
- Actinobacillus pleuropneumoniae serotype 5b (strain L20): fmt (A3N2N5; by sequence model)
- Actinobacillus pleuropneumoniae serotype 7 (strain AP76): fmt (B3GYS0; by sequence model)
- Actinobacillus succinogenes (strain ATCC 55618 / DSM 22257 / CCUG 43843 / 130Z): fmt (A6VKJ6; by sequence model)
- Aeromonas hydrophila subsp. hydrophila (strain ATCC 7966 / DSM 30187 / BCRC 13018 / CCUG 14551 / JCM 1027 / KCTC 2358 / NCIMB 9240 / NCTC 8049): fmt (A0KEW9; by sequence model)
- Aeromonas salmonicida (strain A449): fmt (A4ST58; by sequence model)
- Afipia carboxidovorans (strain ATCC 49405 / DSM 1227 / KCTC 32145 / OM5) (Oligotropha carboxidovorans): fmt (B6JJP7; by sequence model)
- Agathobacter rectalis (strain ATCC 33656 / DSM 3377 / JCM 17463 / KCTC 5835 / VPI 0990) (Eubacterium rectale): fmt (C4ZEV8; by sequence model)
- Agrobacterium fabrum (strain C58 / ATCC 33970) (Agrobacterium tumefaciens (strain C58)): fmt (Q8UID0; by sequence model)
- Akkermansia muciniphila (strain ATCC BAA-835 / DSM 22959 / JCM 33894 / BCRC 81048 / CCUG 64013 / CIP 107961 / Muc): fmt (B2UQR9; by sequence model)
- Albidiferax ferrireducens (strain ATCC BAA-621 / DSM 15236 / T118) (Rhodoferax ferrireducens): fmt (Q21RP5; by sequence model)
- Alcanivorax borkumensis (strain ATCC 700651 / DSM 11573 / NCIMB 13689 / SK2): fmt (Q0VTE2; by sequence model)
- Aliivibrio fischeri (strain ATCC 700601 / ES114) (Vibrio fischeri): fmt (Q5E1Q7; by sequence model)
- Aliivibrio fischeri (strain MJ11) (Vibrio fischeri): fmt (B5FCW7; by sequence model)
- Alkalilimnicola ehrlichii (strain ATCC BAA-1101 / DSM 17681 / MLHE-1): fmt (Q0A5C0; by sequence model)
- Alkaliphilus metalliredigens (strain QYMF): fmt (A6TRW7; by sequence model)
- Alkaliphilus oremlandii (strain OhILAs) (Clostridium oremlandii (strain OhILAs)): fmt (A8MH85; by sequence model)
- Anaeromyxobacter dehalogenans (strain 2CP-C): fmt (Q2IGM4; by sequence model)
- Anaeromyxobacter dehalogenans (strain ATCC BAA-258 / DSM 21875 / 2CP-1): fmt (B8J9P3; by sequence model)
- Anaeromyxobacter sp. (strain K): fmt (B4UGK3; by sequence model)
- Anaplasma marginale (strain St. Maries): fmt (Q5PBC7; by sequence model)
- Anaplasma phagocytophilum (strain HZ): fmt (Q2GJB8; by sequence model)
- Aquifex aeolicus (strain VF5): fmt (O67890; by sequence model)
- Aromatoleum aromaticum (strain DSM 19018 / LMG 30748 / EbN1) (Azoarcus sp. (strain EbN1)): fmt (Q5P4H6; by sequence model)
- Arthrobacter sp. (strain FB24): fmt (A0JVJ5; by sequence model)
- Azobacteroides pseudotrichonymphae genomovar. CFP2: fmt (B6YQF1; by sequence model)
- Bacillus anthracis: fmt (Q81WH2; by sequence model)
- Bacillus anthracis (strain A0248): fmt (C3P637; by sequence model)
- Bacillus anthracis (strain CDC 684 / NRRL 3495): fmt (C3L761; by sequence model)
- Bacillus cereus (strain 03BB102): fmt (C1EP90; by sequence model)
- Bacillus cereus (strain AH187): fmt (B7HLJ9; by sequence model)
- Bacillus cereus (strain AH820): fmt (B7JJV3; by sequence model)
- Bacillus cereus (strain ATCC 14579 / DSM 31 / CCUG 7414 / JCM 2152 / NBRC 15305 / NCIMB 9373 / NCTC 2599 / NRRL B-3711): fmt (Q819U1; by sequence model)
- Bacillus cereus (strain B4264): fmt (B7HDY9; by sequence model)
- Bacillus cereus (strain G9842): fmt (B7IUM5; by sequence model)
- Bacillus cereus (strain Q1): fmt (B9IVF5; by sequence model)
- Bacillus cereus (strain ZK / E33L): fmt (Q636G0; by sequence model)
- Bacillus cytotoxicus (strain DSM 22905 / CIP 110041 / 391-98 / NVH 391-98): fmt (A7GRJ6; by sequence model)
- Bacillus licheniformis (strain ATCC 14580 / DSM 13 / JCM 2505 / CCUG 7422 / NBRC 12200 / NCIMB 9375 / NCTC 10341 / NRRL NRS-1264 / Gibson 46): fmt (Q65JS5; by sequence model)
- Bacillus mycoides (strain KBAB4) (Bacillus weihenstephanensis): fmt (A9VTA4; by sequence model)
- Bacillus pumilus (strain SAFR-032): fmt (A8FD38; by sequence model)
- Bacillus subtilis (strain 168): fmt (P94463; by sequence model)
- Bacillus thuringiensis (strain Al Hakam): fmt (A0RHN9; by sequence model)
- Bacillus thuringiensis subsp. konkukian (strain 97-27): fmt (Q6HEU9; by sequence model)
- Bacillus velezensis (strain DSM 23117 / BGSC 10A6 / LMG 26770 / FZB42) (Bacillus amyloliquefaciens subsp. plantarum): fmt (A7Z4J3; by sequence model)
- Bacteroides fragilis (strain ATCC 25285 / DSM 2151 / CCUG 4856 / JCM 11019 / LMG 10263 / NCTC 9343 / Onslow / VPI 2553 / EN-2): fmt (Q5L975; by sequence model)
- Bacteroides fragilis (strain YCH46): fmt (Q64PD6; by sequence model)
- Bacteroides thetaiotaomicron (strain ATCC 29148 / DSM 2079 / JCM 5827 / CCUG 10774 / NCTC 10582 / VPI-5482 / E50): fmt (Q8A0S6; by sequence model)
- Bartonella bacilliformis (strain ATCC 35685 / KC583 / Herrer 020/F12,63): fmt (A1UUB5; by sequence model)
- Bartonella henselae (strain ATCC 49882 / DSM 28221 / CCUG 30454 / Houston 1) (Rochalimaea henselae): fmt (Q6G5F1; by sequence model)
- Bartonella quintana (strain Toulouse) (Rochalimaea quintana): fmt (Q6G1G8; by sequence model)
- Bartonella tribocorum (strain DSM 28219 / CCUG 45778 / CIP 105476 / IBS 506): fmt (A9ILK1; by sequence model)
- Baumannia cicadellinicola subsp. Homalodisca coagulata: fmt (Q1LT57; by sequence model)
- Bdellovibrio bacteriovorus (strain ATCC 15356 / DSM 50701 / NCIMB 9529 / HD100): fmt (Q6MJL7; by sequence model)
- Beutenbergia cavernae (strain ATCC BAA-8 / DSM 12333 / CCUG 43141 / JCM 11478 / NBRC 16432 / NCIMB 13614 / HKI 0122): fmt (C5C697; by sequence model)
- Bifidobacterium adolescentis (strain ATCC 15703 / DSM 20083 / NCTC 11814 / E194a): fmt (A1A0U2; by sequence model)
- Bifidobacterium animalis subsp. lactis (strain AD011): fmt (B8DTX1; by sequence model)
- Bifidobacterium longum (strain DJO10A): fmt (B3DRM9; by sequence model)
- Bifidobacterium longum (strain NCC 2705): fmt (Q8G3H1; by sequence model)
- Bifidobacterium longum subsp. infantis (strain ATCC 15697 / DSM 20088 / JCM 1222 / NCTC 11817 / S12): fmt (B7GUP8; by sequence model)
- Blochmanniella floridana: fmt (Q7VQC1; by sequence model)
- Blochmanniella pennsylvanica (strain BPEN): fmt (Q493I2; by sequence model)
- Bordetella avium (strain 197N): fmt (Q2L0K7; by sequence model)
- Bordetella bronchiseptica (strain ATCC BAA-588 / NCTC 13252 / RB50) (Alcaligenes bronchisepticus): fmt (Q7WQS8; by sequence model)
- Bordetella parapertussis (strain 12822 / ATCC BAA-587 / NCTC 13253): fmt (Q7W1V2; by sequence model)
- Bordetella pertussis (strain Tohama I / ATCC BAA-589 / NCTC 13251): fmt (Q7VS89; by sequence model)
- Bordetella petrii (strain ATCC BAA-461 / DSM 12804 / CCUG 43448 / CIP 107267 / Se-1111R): fmt (A9IFQ1; by sequence model)
- Borrelia duttonii (strain Ly): fmt (B5RKW3; by sequence model)
- Borrelia garinii subsp. bavariensis (strain ATCC BAA-2496 / DSM 23469 / PBi) (Borreliella bavariensis): fmt (Q662V0; by sequence model)
- Borrelia hermsii (strain HS1 / DAH): fmt (B2S1P9; by sequence model)
- Borrelia recurrentis (strain A1): fmt (B5RQP3; by sequence model)
- Borrelia turicatae (strain 91E135): fmt (A1QYL4; by sequence model)
- Borreliella afzelii (strain PKo) (Borrelia afzelii): fmt (Q0SPA1; by sequence model)
- Borreliella burgdorferi (strain ATCC 35210 / DSM 4680 / CIP 102532 / B31) (Borrelia burgdorferi): fmt (O51091; by sequence model)
- Borreliella burgdorferi (strain ZS7) (Borrelia burgdorferi): fmt (B7J100; by sequence model)
- Bradyrhizobium diazoefficiens (strain JCM 10833 / BCRC 13528 / IAM 13628 / NBRC 14792 / USDA 110): fmt (Q89BP0; by sequence model)
- Bradyrhizobium sp. (strain BTAi1 / ATCC BAA-1182): fmt (A5ESQ6; by sequence model)
- Bradyrhizobium sp. (strain ORS 278): fmt (A4YLC0; by sequence model)
- Brucella abortus (strain 2308): fmt (Q2YJQ3; by sequence model)
- Brucella abortus (strain S19): fmt (B2SC20; by sequence model)
- Brucella abortus biovar 1 (strain 9-941): fmt (Q576T0; by sequence model)
- Brucella anthropi (strain ATCC 49188 / DSM 6882 / CCUG 24695 / JCM 21032 / LMG 3331 / NBRC 15819 / NCTC 12168 / Alc 37) (Ochrobactrum anthropi): fmt (A6WYK8; by sequence model)
- Brucella canis (strain ATCC 23365 / NCTC 10854 / RM-666): fmt (A9MCV9; by sequence model)
- Brucella melitensis biotype 1 (strain ATCC 23456 / CCUG 17765 / NCTC 10094 / 16M): fmt (P64132; by sequence model)
- Brucella melitensis biotype 2 (strain ATCC 23457): fmt (C0RMH3; by sequence model)
- Brucella ovis (strain ATCC 25840 / 63/290 / NCTC 10512): fmt (A5VVU0; by sequence model)
- Brucella suis (strain ATCC 23445 / NCTC 10510): fmt (A9WW44; by sequence model)
- Brucella suis biovar 1 (strain 1330): fmt (P64133; by sequence model)
- Buchnera aphidicola subsp. Acyrthosiphon pisum (strain 5A): fmt (B8D9S0; by sequence model)
- Buchnera aphidicola subsp. Acyrthosiphon pisum (strain APS) (Acyrthosiphon pisum symbiotic bacterium): fmt (P57564; by sequence model)
- Buchnera aphidicola subsp. Acyrthosiphon pisum (strain Tuc7): fmt (B8D822; by sequence model)
- Buchnera aphidicola subsp. Baizongia pistaciae (strain Bp): fmt (P59557; by sequence model)
- Buchnera aphidicola subsp. Schizaphis graminum (strain Sg): fmt (Q8K974; by sequence model)
- Burkholderia ambifaria (strain ATCC BAA-244 / DSM 16087 / CCUG 44356 / LMG 19182 / AMMD) (Burkholderia cepacia (strain AMMD)): fmt (Q0BAT6; by sequence model)
- Burkholderia ambifaria (strain MC40-6): fmt (B1YPX6; by sequence model)
- Burkholderia cenocepacia (strain ATCC BAA-245 / DSM 16553 / LMG 16656 / NCTC 13227 / J2315 / CF5610) (Burkholderia cepacia (strain J2315)): fmt (B4E7V8; by sequence model)
- Burkholderia cenocepacia (strain HI2424): fmt (A0KBJ7; by sequence model)
- Burkholderia lata (strain ATCC 17760 / DSM 23089 / LMG 22485 / NCIMB 9086 / R18194 / 383): fmt (Q39BU5; by sequence model)
- Burkholderia mallei (strain ATCC 23344): fmt (Q62MT4; by sequence model)
- Burkholderia multivorans (strain ATCC 17616 / 249): fmt (A9AC69; by sequence model)
- Burkholderia orbicola (strain AU 1054): fmt (Q1BSJ4; by sequence model)
- Burkholderia orbicola (strain MC0-3): fmt (B1K0J5; by sequence model)
- Burkholderia pseudomallei (strain 1106a): fmt (A3NQ23; by sequence model)
- Burkholderia pseudomallei (strain 1710b): fmt (Q3JXE1; by sequence model)
- Burkholderia pseudomallei (strain 668): fmt (A3N4D4; by sequence model)
- Burkholderia pseudomallei (strain K96243): fmt (Q63YR6; by sequence model)
- Burkholderia thailandensis (strain ATCC 700388 / DSM 13276 / CCUG 48851 / CIP 106301 / E264): fmt (Q2T2B1; by sequence model)
- Burkholderia vietnamiensis (strain G4 / LMG 22486) (Burkholderia cepacia (strain R1808)): fmt (A4JJ22; by sequence model)
- Caldanaerobacter subterraneus subsp. tengcongensis (strain DSM 15242 / JCM 11007 / NBRC 100824 / MB4) (Thermoanaerobacter tengcongensis): fmt (Q8R9T1; by sequence model)
- Caldicellulosiruptor saccharolyticus (strain ATCC 43494 / DSM 8903 / Tp8T 6331): fmt (A4XL81; by sequence model)
- Campylobacter curvus (strain 525.92): fmt (A7H026; by sequence model)
- Campylobacter fetus subsp. fetus (strain 82-40): fmt (A0RR35; by sequence model)
- Campylobacter hominis (strain ATCC BAA-381 / DSM 21671 / CCUG 45161 / LMG 19568 / NCTC 13146 / CH001A): fmt (A7I168; by sequence model)
- Campylobacter jejuni (strain RM1221): fmt (Q5HX68; by sequence model)
- Campylobacter jejuni subsp. doylei (strain ATCC BAA-1458 / RM4099 / 269.97): fmt (A7H1H2; by sequence model)
- Campylobacter jejuni subsp. jejuni serotype O:2 (strain ATCC 700819 / NCTC 11168): fmt (Q9PJ28; by sequence model)
- Campylobacter jejuni subsp. jejuni serotype O:23/36 (strain 81-176): fmt (A1VXI1; by sequence model)
- Campylobacter jejuni subsp. jejuni serotype O:6 (strain 81116 / NCTC 11828): fmt (A8FJQ3; by sequence model)
- Campylobacter lari (strain RM2100 / D67 / ATCC BAA-1060): fmt (B9KER4; by sequence model)
- Carboxydothermus hydrogenoformans (strain ATCC BAA-161 / DSM 6008 / Z-2901): fmt (Q3AC19; by sequence model)
- Caulobacter sp. (strain K31): fmt (B0T1S7; by sequence model)
- Caulobacter vibrioides (strain ATCC 19089 / CIP 103742 / CB 15) (Caulobacter crescentus): fmt (Q9ABE9; by sequence model)
- Caulobacter vibrioides (strain NA1000 / CB15N) (Caulobacter crescentus): fmt (B8GYF1; by sequence model)
- Cereibacter sphaeroides (strain ATCC 17023 / DSM 158 / JCM 6121 / CCUG 31486 / LMG 2827 / NBRC 12203 / NCIMB 8253 / ATH 2.4.1.) (Rhodobacter sphaeroides): fmt (Q3IZH6; by sequence model)
- Cereibacter sphaeroides (strain ATCC 17025 / ATH 2.4.3) (Rhodobacter sphaeroides): fmt (A4WNU8; by sequence model)
- Cereibacter sphaeroides (strain ATCC 17029 / ATH 2.4.9) (Rhodobacter sphaeroides): fmt (A3PMS1; by sequence model)
- Cereibacter sphaeroides (strain KD131 / KCTC 12085) (Rhodobacter sphaeroides): fmt (B9KML7; by sequence model)
- Chelativorans sp. (strain BNC1): fmt (Q11LC8; by sequence model)
- Chlamydia abortus (strain DSM 27085 / S26/3) (Chlamydophila abortus): fmt (Q5L722; by sequence model)
- Chlamydia caviae (strain ATCC VR-813 / DSM 19441 / 03DC25 / GPIC) (Chlamydophila caviae): fmt (Q824Q3; by sequence model)
- Chlamydia muridarum (strain MoPn / Nigg): fmt (Q9PJL2; by sequence model)
- Chlamydia pneumoniae (Chlamydophila pneumoniae): fmt (Q9Z7Q5; by sequence model)
- Chlamydia trachomatis serovar A (strain ATCC VR-571B / DSM 19440 / HAR-13): fmt (Q3KLG7; by sequence model)
- Chlamydia trachomatis serovar D (strain ATCC VR-885 / DSM 19411 / UW-3/Cx): fmt (O84535; by sequence model)
- Chlamydia trachomatis serovar L2 (strain ATCC VR-902B / DSM 19102 / 434/Bu): fmt (B0B8A4; by sequence model)
- Chlamydia trachomatis serovar L2b (strain UCH-1/proctitis): fmt (B0B9Y3; by sequence model)
- Chlorobaculum tepidum (strain ATCC 49652 / DSM 12025 / NBRC 103806 / TLS) (Chlorobium tepidum): fmt (Q8KCG8; by sequence model)
- Chlorobium chlorochromatii (strain CaD3): fmt (Q3ATB5; by sequence model)
- Chlorobium limicola (strain DSM 245 / NBRC 103803 / 6330): fmt (B3EE18; by sequence model)
- Chlorobium luteolum (strain DSM 273 / BCRC 81028 / 2530) (Pelodictyon luteolum): fmt (Q3B2V0; by sequence model)
- Chlorobium phaeobacteroides (strain BS1): fmt (B3EPG6; by sequence model)
- Chlorobium phaeobacteroides (strain DSM 266 / SMG 266 / 2430): fmt (A1BHJ9; by sequence model)
- Chlorobium phaeovibrioides (strain DSM 265 / 1930) (Prosthecochloris vibrioformis (strain DSM 265)): fmt (A4SFP1; by sequence model)
- Chloroflexus aggregans (strain MD-66 / DSM 9485): fmt (B8G4D0; by sequence model)
- Chloroflexus aurantiacus (strain ATCC 29364 / DSM 637 / Y-400-fl): fmt (B9LFJ4; by sequence model)
- Chloroflexus aurantiacus (strain ATCC 29366 / DSM 635 / J-10-fl): fmt (A9WAR0; by sequence model)
- Chromobacterium violaceum (strain ATCC 12472 / DSM 30191 / JCM 1249 / CCUG 213 / NBRC 12614 / NCIMB 9131 / NCTC 9757 / MK): fmt (Q7NQ76; by sequence model)
- Chromohalobacter israelensis (strain ATCC BAA-138 / DSM 3043 / CIP 106854 / NCIMB 13768 / 1H11) (Chromohalobacter salexigens): fmt (Q1QTJ4; by sequence model)
- Citrifermentans bemidjiense (strain ATCC BAA-1014 / DSM 16622 / JCM 12645 / Bem) (Geobacter bemidjiensis): fmt (B5ED77; by sequence model)
- Clavibacter michiganensis subsp. michiganensis (strain NCPPB 382): fmt (A5CRW8; by sequence model)
- Clavibacter sepedonicus (Clavibacter michiganensis subsp. sepedonicus): fmt (B0REV2; by sequence model)
- Clostridioides difficile (strain 630) (Peptoclostridium difficile): fmt (Q182S2; by sequence model)
- Clostridium acetobutylicum (strain ATCC 824 / DSM 792 / JCM 1419 / IAM 19013 / LMG 5710 / NBRC 13948 / NRRL B-527 / VKM B-1787 / 2291 / W): fmt (O05101; by sequence model)
- Clostridium beijerinckii (strain ATCC 51743 / NCIMB 8052) (Clostridium acetobutylicum): fmt (A6LSJ8; by sequence model)
- Clostridium botulinum (strain Alaska E43 / Type E3): fmt (B2V4B2; by sequence model)
- Clostridium botulinum (strain Eklund 17B / Type B): fmt (B2THS2; by sequence model)
- Clostridium novyi (strain NT): fmt (A0Q115; by sequence model)
- Clostridium perfringens (strain 13 / Type A): fmt (Q8XJL3; by sequence model)
- Clostridium perfringens (strain SM101 / Type A): fmt (Q0SS78; by sequence model)
- Clostridium tetani (strain Massachusetts / E88): fmt (Q895Q1; by sequence model)
- Colwellia psychrerythraea (strain 34H / ATCC BAA-681) (Vibrio psychroerythus): fmt (Q48AS9; by sequence model)
- Coprothermobacter proteolyticus (strain ATCC 35245 / DSM 5265 / OCM 4 / BT): fmt (B5Y7I0; by sequence model)
- Corynebacterium aurimucosum (strain ATCC 700975 / DSM 44827 / CIP 107346 / CN-1) (Corynebacterium nigricans): fmt (C3PG27; by sequence model)
- Corynebacterium diphtheriae (strain ATCC 700971 / NCTC 13129 / Biotype gravis): fmt (Q6NH23; by sequence model)
- Corynebacterium efficiens (strain DSM 44549 / YS-314 / AJ 12310 / JCM 11189 / NBRC 100395): fmt (Q8FT52; by sequence model)
- Corynebacterium glutamicum (strain ATCC 13032 / DSM 20300 / JCM 1318 / BCRC 11384 / CCUG 27702 / LMG 3730 / NBRC 12168 / NCIMB 10025 / NRRL B-2784 / 534): fmt (Q8NQ47; by sequence model)
- Corynebacterium glutamicum (strain R): fmt (A4QEH4; by sequence model)
- Corynebacterium jeikeium (strain K411): fmt (Q4JVI0; by sequence model)
- Corynebacterium urealyticum (strain ATCC 43042 / DSM 7109): fmt (B1VDP0; by sequence model)
- Coxiella burnetii (strain CbuG_Q212) (Coxiella burnetii (strain Q212)): fmt (B6J3C2; by sequence model)
- Coxiella burnetii (strain CbuK_Q154) (Coxiella burnetii (strain Q154)): fmt (B6J655; by sequence model)
- Coxiella burnetii (strain Dugway 5J108-111): fmt (A9KH14; by sequence model)
- Coxiella burnetii (strain RSA 331 / Henzerling II): fmt (A9N9H5; by sequence model)
- Coxiella burnetii (strain RSA 493 / Nine Mile phase I): fmt (Q83AA8; by sequence model)
- Cronobacter sakazakii (strain ATCC BAA-894) (Enterobacter sakazakii): fmt (A7MPE8; by sequence model)
- Cutibacterium acnes (strain DSM 16379 / KPA171202) (Propionibacterium acnes): fmt (Q6A8H1; by sequence model)
- Cyanothece sp. (strain PCC 7425 / ATCC 29141): fmt (B8HUR2; by sequence model)
- Dechloromonas aromatica (strain RCB): fmt (Q47K50; by sequence model)
- Dehalococcoides mccartyi (strain ATCC BAA-2100 / JCM 16839 / KCTC 5957 / BAV1): fmt (A5FPB5; by sequence model)
- Dehalococcoides mccartyi (strain ATCC BAA-2266 / KCTC 15142 / 195) (Dehalococcoides ethenogenes (strain 195)): fmt (Q3Z614; by sequence model)
- Dehalococcoides mccartyi (strain CBDB1): fmt (Q3ZZW0; by sequence model)
- Deinococcus radiodurans (strain ATCC 13939 / DSM 20539 / JCM 16871 / CCUG 27074 / LMG 4051 / NBRC 15346 / NCIMB 9279 / VKM B-1422 / R1): fmt (Q9RRQ3; by sequence model)
- Delftia acidovorans (strain DSM 14801 / SPH-1): fmt (A9BS67; by sequence model)
- Desulforamulus reducens (strain ATCC BAA-1160 / DSM 100696 / MI-1) (Desulfotomaculum reducens): fmt (A4J579; by sequence model)
- Desulfotalea psychrophila (strain LSv54 / DSM 12343): fmt (Q6AQ97; by sequence model)
- Desulfovibrio desulfuricans (strain ATCC 27774 / DSM 6949 / MB): fmt (B8J1H5; by sequence model)
- Dichelobacter nodosus (strain VCS1703A): fmt (A5EWL9; by sequence model)
- Dictyoglomus thermophilum (strain ATCC 35947 / DSM 3960 / H-6-12): fmt (B5YF45; by sequence model)
- Dictyoglomus turgidum (strain DSM 6724 / Z-1310): fmt (B8E0X6; by sequence model)
- Dinoroseobacter shibae (strain DSM 16493 / NCIMB 14021 / DFL 12): fmt (A8LLC0; by sequence model)
- Ectopseudomonas mendocina (strain ymp) (Pseudomonas mendocina): fmt (A4XNB2; by sequence model)
- Edwardsiella ictaluri (strain 93-146): fmt (C5BF18; by sequence model)
- Ehrlichia canis (strain Jake): fmt (Q3YSQ0; by sequence model)
- Ehrlichia chaffeensis (strain ATCC CRL-10679 / Arkansas): fmt (Q2GFU1; by sequence model)
- Ehrlichia ruminantium (strain Gardel): fmt (Q5FFG4; by sequence model)
- Ehrlichia ruminantium (strain Welgevonden): fmt (Q5HBX2; by sequence model)
- Elusimicrobium minutum (strain Pei191): fmt (B2KCQ4; by sequence model)
- Endomicrobium trichonymphae: fmt (B1GZ11; by sequence model)
- Enterobacter sp. (strain 638): fmt (A4WF96; by sequence model)
- Enterococcus faecalis (strain ATCC 700802 / V583): fmt (Q82ZD8; by sequence model)
- Erwinia tasmaniensis (strain DSM 17950 / CFBP 7177 / CIP 109463 / NCPPB 4357 / Et1/99): fmt (B2VK94; by sequence model)
- Escherichia coli (strain 55989 / EAEC): fmt (B7LHY8; by sequence model)
- Escherichia coli (strain ATCC 8739 / DSM 1576 / NBRC 3972 / NCIMB 8545 / WDCM 00012 / Crooks): fmt (B1IQ12; by sequence model)
- Escherichia coli (strain K12 / DH10B): fmt (B1X6E0; by sequence model)
- Escherichia coli (strain K12 / MC4100 / BW2952): fmt (C4ZUE2; by sequence model)
- Escherichia coli (strain SE11): fmt (B6I201; by sequence model)
- Escherichia coli (strain SMS-3-5 / SECEC): fmt (B1LGP4; by sequence model)
- Escherichia coli (strain UTI89 / UPEC): fmt (Q1R645; by sequence model)
- Escherichia coli O127:H6 (strain E2348/69 / EPEC): fmt (B7UK11; by sequence model)
- Escherichia coli O139:H28 (strain E24377A / ETEC): fmt (A7ZSH6; by sequence model)
- Escherichia coli O157:H7: fmt (Q8X8F1; by sequence model)
- Escherichia coli O157:H7 (strain EC4115 / EHEC): fmt (B5YT07; by sequence model)
- Escherichia coli O17:K52:H18 (strain UMN026 / ExPEC): fmt (B7NDQ9; by sequence model)
- Escherichia coli O1:K1 / APEC: fmt (A1AGH9; by sequence model)
- Escherichia coli O45:K1 (strain S88 / ExPEC): fmt (B7MCQ3; by sequence model)
- Escherichia coli O6:H1 (strain CFT073 / ATCC 700928 / UPEC): fmt (Q8FD13; by sequence model)
- Escherichia coli O6:K15:H31 (strain 536 / UPEC): fmt (Q0TCH4; by sequence model)
- Escherichia coli O7:K1 (strain IAI39 / ExPEC): fmt (B7NLK7; by sequence model)
- Escherichia coli O8 (strain IAI1): fmt (B7M0Z3; by sequence model)
- Escherichia coli O81 (strain ED1a): fmt (B7N172; by sequence model)
- Escherichia coli O9:H4 (strain HS): fmt (A8A592; by sequence model)
- Escherichia fergusonii (strain ATCC 35469 / DSM 13698 / CCUG 18766 / IAM 14443 / JCM 21226 / LMG 7866 / NBRC 102419 / NCTC 12128 / CDC 0568-73): fmt (B7LRQ4; by sequence model)
- Fervidobacterium nodosum (strain ATCC 35602 / DSM 5306 / Rt17-B1): fmt (A7HLH4; by sequence model)
- Finegoldia magna (strain ATCC 29328 / DSM 20472 / WAL 2508) (Peptostreptococcus magnus): fmt (B0S140; by sequence model)
- Flavobacterium johnsoniae (strain ATCC 17061 / DSM 2064 / JCM 8514 / BCRC 14874 / CCUG 350202 / NBRC 14942 / NCIMB 11054 / UW101) (Cytophaga johnsonae): fmt (A5FNN7; by sequence model)
- Flavobacterium psychrophilum (strain ATCC 49511 / DSM 21280 / CIP 103535 / JIP02/86): fmt (A6H148; by sequence model)
- Francisella philomiragia subsp. philomiragia (strain ATCC 25017 / CCUG 19701 / FSC 153 / O#319-036): fmt (B0U0T8; by sequence model)
- Francisella tularensis subsp. holarctica (strain FTNF002-00 / FTA): fmt (A7NCY0; by sequence model)
- Francisella tularensis subsp. holarctica (strain LVS): fmt (Q2A2U6; by sequence model)
- Francisella tularensis subsp. holarctica (strain OSU18): fmt (Q0BLC5; by sequence model)
- Francisella tularensis subsp. mediasiatica (strain FSC147): fmt (B2SGG5; by sequence model)
- Francisella tularensis subsp. novicida (strain ATCC 15482 / CCUG 33449 / U112): fmt (A0Q626; by sequence model)
- Francisella tularensis subsp. tularensis (strain FSC 198): fmt (Q14HS3; by sequence model)
- Francisella tularensis subsp. tularensis (strain SCHU S4 / Schu 4): fmt (Q5NGC1; by sequence model)
- Francisella tularensis subsp. tularensis (strain WY96-3418): fmt (A4IXN6; by sequence model)
- Frankia alni (strain DSM 45986 / CECT 9034 / ACN14a): fmt (Q0RF89; by sequence model)
- Frankia casuarinae (strain DSM 45818 / CECT 9043 / HFP020203 / CcI3): fmt (Q2J845; by sequence model)
- Fusobacterium nucleatum subsp. nucleatum (strain ATCC 25586 / DSM 15643 / BCRC 10681 / CIP 101130 / JCM 8532 / KCTC 2640 / LMG 13131 / VPI 4355): fmt (Q8RDM3; by sequence model)
- Geobacillus kaustophilus (strain HTA426): fmt (Q5L0S3; by sequence model)
- Geobacillus sp. (strain WCH70): fmt (C5D8R6; by sequence model)
- Geobacillus thermodenitrificans (strain NG80-2): fmt (A4IM47; by sequence model)
- Geobacter metallireducens (strain ATCC 53774 / DSM 7210 / GS-15): fmt (Q39QC2; by sequence model)
- Geobacter sulfurreducens (strain ATCC 51573 / DSM 12127 / PCA): fmt (Q74GW4; by sequence model)
- Geotalea daltonii (strain DSM 22248 / JCM 15807 / FRC-32) (Geobacter daltonii): fmt (B9M2D5; by sequence model)
- Geotalea uraniireducens (strain Rf4) (Geobacter uraniireducens): fmt (A5GBL0; by sequence model)
- Gillisella ampelina (strain ATCC BAA-846 / DSM 112012 / S4) (Agrobacterium vitis): fmt (B9JQX1; by sequence model)
- Glaesserella parasuis serovar 5 (strain SH0165) (Haemophilus parasuis): fmt (B8F7U6; by sequence model)
- Gloeobacter violaceus (strain ATCC 29082 / PCC 7421): fmt (Q7NJK1; by sequence model)
- Gloeothece citriformis (strain PCC 7424) (Cyanothece sp. (strain PCC 7424)): fmt (B7KHD0; by sequence model)
- Gluconacetobacter diazotrophicus (strain ATCC 49037 / DSM 5601 / CCUG 37298 / CIP 103539 / LMG 7603 / PAl5): fmt (A9HKQ4; by sequence model)
- Gluconobacter oxydans (strain 621H) (Gluconobacter suboxydans): fmt (Q5FPX2; by sequence model)
- Granulibacter bethesdensis (strain ATCC BAA-1260 / CGDNIH1): fmt (Q0BUB3; by sequence model)
- Haemophilus ducreyi (strain 35000HP / ATCC 700724): fmt (Q7VK98; by sequence model)
- Haemophilus influenzae (strain 86-028NP): fmt (Q4QMV7; by sequence model)
- Haemophilus influenzae (strain ATCC 51907 / DSM 11121 / KW20 / Rd): fmt (P44787; by sequence model)
- Haemophilus influenzae (strain PittEE): fmt (A5UEB3; by sequence model)
- Haemophilus influenzae (strain PittGG): fmt (A5UH91; by sequence model)
- Hahella chejuensis (strain KCTC 2396): fmt (Q2SQX2; by sequence model)
- Halalkalibacterium halodurans (strain ATCC BAA-125 / DSM 18197 / FERM 7344 / JCM 9153 / C-125) (Bacillus halodurans): fmt (Q9K9Y6; by sequence model)
- Halorhodospira halophila (strain DSM 244 / SL1) (Ectothiorhodospira halophila (strain DSM 244 / SL1)): fmt (A1WZH3; by sequence model)
- Halothermothrix orenii (strain H 168 / OCM 544 / DSM 9562): fmt (B8CWS7; by sequence model)
- Hamiltonella defensa subsp. Acyrthosiphon pisum (strain 5AT): fmt (C4K6Y1; by sequence model)
- Helicobacter acinonychis (strain Sheeba): fmt (Q17Y87; by sequence model)
- Helicobacter pylori (strain ATCC 700392 / 26695) (Campylobacter pylori): fmt (P56461; by sequence model)
- Helicobacter pylori (strain HPAG1): fmt (Q1CSC6; by sequence model)
- Helicobacter pylori (strain J99 / ATCC 700824) (Campylobacter pylori J99): fmt (Q9ZK72; by sequence model)
- Helicobacter pylori (strain P12): fmt (B6JMY1; by sequence model)
- Heliobacterium modesticaldum (strain ATCC 51547 / Ice1): fmt (B0TGS9; by sequence model)
- Herminiimonas arsenicoxydans: fmt (A4G1G8; by sequence model)
- Herpetosiphon aurantiacus (strain ATCC 23779 / DSM 785 / 114-95): fmt (A9B2Z9; by sequence model)
- Histophilus somni (strain 129Pt) (Haemophilus somnus): fmt (Q0I182; by sequence model)
- Histophilus somni (strain 2336) (Haemophilus somnus): fmt (B0UWZ4; by sequence model)
- Hydrogenobaculum sp. (strain Y04AAS1): fmt (B4U5Z8; by sequence model)
- Hydrogenovibrio crunogenus (strain DSM 25203 / XCL-2) (Thiomicrospira crunogena): fmt (Q31J85; by sequence model)
- Idiomarina loihiensis (strain ATCC BAA-735 / DSM 15497 / L2-TR): fmt (Q5QXI6; by sequence model)
- Jannaschia sp. (strain CCS1): fmt (Q28V76; by sequence model)
- Janthinobacterium sp. (strain Marseille) (Minibacterium massiliensis): fmt (A6SU87; by sequence model)
- Kineococcus radiotolerans (strain ATCC BAA-149 / DSM 14245 / SRS30216): fmt (A6WCA9; by sequence model)
- Klebsiella pneumoniae subsp. pneumoniae (strain ATCC 700721 / MGH 78578): fmt (A6TEU1; by sequence model)
- Klebsiella variicola (strain 342) (Klebsiella pneumoniae): fmt (B5XNC3; by sequence model)
- Koribacter versatilis (strain Ellin345): fmt (Q1IIS2; by sequence model)
- Kosmotoga olearia (strain ATCC BAA-1733 / DSM 21960 / TBF 19.5.1): fmt (C5CG19; by sequence model)
- Lachnospira eligens (strain ATCC 27750 / DSM 3376 / VPI C15-48 / C15-B4) (Eubacterium eligens): fmt (C4Z520; by sequence model)
- Lacticaseibacillus casei (strain BL23) (Lactobacillus casei): fmt (B3WEW9; by sequence model)
- Lacticaseibacillus paracasei (strain ATCC 334 / BCRC 17002 / CCUG 31169 / CIP 107868 / KCTC 3260 / NRRL B-441) (Lactobacillus paracasei): fmt (Q038H3; by sequence model)
- Lactiplantibacillus plantarum (strain ATCC BAA-793 / NCIMB 8826 / WCFS1) (Lactobacillus plantarum): fmt (Q88WL3; by sequence model)
- Lactobacillus acidophilus (strain ATCC 700396 / NCK56 / N2 / NCFM): fmt (Q5FJH5; by sequence model)
- Lactobacillus delbrueckii subsp. bulgaricus (strain ATCC BAA-365 / Lb-18): fmt (Q049P0; by sequence model)
- Lactobacillus gasseri (strain ATCC 33323 / DSM 20243 / BCRC 14619 / CIP 102991 / JCM 1131 / KCTC 3163 / NCIMB 11718 / NCTC 13722 / AM63): fmt (Q044H0; by sequence model)
- Lactobacillus johnsonii (strain CNCM I-12250 / La1 / NCC 533): fmt (Q74IM9; by sequence model)
- Lactococcus lactis subsp. cremoris (strain MG1363): fmt (A2RN27; by sequence model)
- Lactococcus lactis subsp. cremoris (strain SK11): fmt (Q02WP8; by sequence model)
- Lactococcus lactis subsp. lactis (strain IL1403) (Streptococcus lactis): fmt (Q9CEE9; by sequence model)
- Latilactobacillus sakei subsp. sakei (strain 23K) (Lactobacillus sakei subsp. sakei): fmt (Q38XT6; by sequence model)
- Legionella pneumophila (strain Corby): fmt (A5IAY3; by sequence model)
- Legionella pneumophila (strain Lens): fmt (Q5WTK7; by sequence model)
- Legionella pneumophila (strain Paris): fmt (Q5X1U6; by sequence model)
- Legionella pneumophila subsp. pneumophila (strain Philadelphia 1 / ATCC 33152 / DSM 7513): fmt (Q5ZSC5; by sequence model)
- Leifsonia xyli subsp. xyli (strain CTCB07): fmt (Q6AF77; by sequence model)
- Leptospira borgpetersenii serovar Hardjo-bovis (strain JB197): fmt (Q04SV8; by sequence model)
- Leptospira borgpetersenii serovar Hardjo-bovis (strain L550): fmt (Q050Y2; by sequence model)
- Leptospira interrogans serogroup Icterohaemorrhagiae serovar Lai (strain 56601): fmt (Q8F3K6; by sequence model)
- Leptospira interrogans serogroup Icterohaemorrhagiae serovar copenhageni (strain Fiocruz L1-130): fmt (Q72S34; by sequence model)
- Leptothrix cholodnii (strain ATCC 51168 / LMG 8142 / SP-6) (Leptothrix discophora (strain SP-6)): fmt (B1XW99; by sequence model)
- Levilactobacillus brevis (strain ATCC 367 / BCRC 12310 / CIP 105137 / JCM 1170 / LMG 11437 / NCIMB 947 / NCTC 947) (Lactobacillus brevis): fmt (Q03RS3; by sequence model)
- Ligilactobacillus salivarius (strain UCC118) (Lactobacillus salivarius): fmt (Q1WUB1; by sequence model)
- Limosilactobacillus fermentum (strain NBRC 3956 / LMG 18251) (Lactobacillus fermentum): fmt (B2GD55; by sequence model)
- Listeria innocua serovar 6a (strain ATCC BAA-680 / CLIP 11262): fmt (Q92AI5; by sequence model)
- Listeria monocytogenes serotype 4a (strain HCC23): fmt (B8DDS9; by sequence model)
- Listeria monocytogenes serotype 4b (strain CLIP80459): fmt (C1KWC2; by sequence model)
- Listeria monocytogenes serotype 4b (strain F2365): fmt (Q71YJ3; by sequence model)
- Listeria monocytogenes serovar 1/2a (strain ATCC BAA-679 / EGD-e): fmt (Q8Y676; by sequence model)

Enzyme classification: EC 2.1.2.9, methionyl-tRNA formyltransferase
Gene Ontology function: GO:0004479 methionyl-tRNA formyltransferase activity
Cross-references: EcoCyc METHIONYL-TRNA-FORMYLTRANSFERASE-RXN; MetaCyc METHIONYL-TRNA-FORMYLTRANSFERASE-RXN; KEGG R03940
Rhea entry RHEA:24380. (part 1 of 2)
